Pathway figure: Computational results for identifying pheromone response pathway
Paper: GIST: A Gibbs Sampler to Identify Intracellular Signal Transduction Pathways. Jinghua Gu, et al. Conf Proc IEEE Eng Med Biol Soc. ;2011:2434-2437. PMC5951297, F2
Automatic matches of the figure's words to Homo sapiens gene names (unchecked): SRF, STK24, CDC42, DDIT4

Caption: Computational results for identifying pheromone response pathway. The left panel is a Venn diagram comparing the identified molecules that are included in KEGG database from the three methods. The right panel shows the entire pheromone response pathway extracted from KEGG database.
